A compound

Properties
  Formula: C11H20NO11P
  Exact mass: 373.0774
  Mol weight: 373.25

Reactions
  (R)-Lactate + N-Acetyl-D-glucosamine 6-phosphate <=> this compound + H2O (R08555, EC 4.2.1.126)
  N-Acetylmuramate + Protein N(pi)-phospho-L-histidine <=> this compound + Protein histidine (R08559, EC 2.7.1.192)
  this compound + H2O <=> N-Acetylmuramate + Orthophosphate (R11785, EC 3.1.3.105)
  ATP + 1,6-Anhydro-N-acetyl-beta-muramate + H2O <=> ADP + this compound (R12755, EC 2.7.1.170)
  ATP + N-Acetylmuramate <=> ADP + this compound (R13489, EC 2.7.1.-)

Pathways
  Amino sugar and nucleotide sugar metabolism (map00520)
  Metabolic pathways (map01100)
  Biosynthesis of nucleotide sugars (map01250)
  Phosphotransferase system (PTS) (map02060)

Modules
  UDP-MurNAc biosynthesis, anhMurNAc => UDP-MurNAc (M00996)

Name of this compound: N-Acetylmuramic acid 6-phosphate
KEGG compound C16698
Also called: N-Acetylmuramate 6-phosphate; MurNAc 6-phosphate

Cross-references
  PubChem: 51091020
  ChEBI: 47968
  PDB-CCD: J79[PDBj] VW0[PDBj]
  J-GLOBAL: J2.224.719K
